2-(5Z,8Z,11Z,14Z-eicosatetraenoyl)-glycerol + ATP = 2-(5Z,8Z,11Z,14Z-eicosatetraenoyl)-sn-glycero-3-phosphate + ADP + H(+)
Rhea reaction RHEA:43316

Left side:
- 2-(5Z,8Z,11Z,14Z-eicosatetraenoyl)-glycerol [2-arachidonoylglycerol]: CHEBI:52392; formula C23H38O4, charge 0; SMILES CCCCC/C=C\C/C=C\C/C=C\C/C=C\CCCC(=O)OC(CO)CO
- ATP [ATP(4−)]: CHEBI:30616; formula C10H12N5O13P3, charge -4; SMILES Nc1ncnc2c1ncn2[C@@H]1O[C@H](COP(=O)([O-])OP(=O)([O-])OP(=O)([O-])[O-])[C@@H](O)[C@H]1O
Right side:
- 2-(5Z,8Z,11Z,14Z-eicosatetraenoyl)-sn-glycero-3-phosphate [2-arachidonoyl-sn-glycero-3-phosphate(2−)]: CHEBI:78209; formula C23H37O7P, charge -2; SMILES CCCCC/C=C\C/C=C\C/C=C\C/C=C\CCCC(=O)O[C@H](CO)COP(=O)([O-])[O-]
- ADP [ADP(3−)]: CHEBI:456216; formula C10H12N5O10P2, charge -3; SMILES Nc1ncnc2c1ncn2[C@@H]1O[C@H](COP(=O)([O-])OP(=O)([O-])[O-])[C@@H](O)[C@H]1O
- H(+) [hydron]: CHEBI:15378; formula H, charge 1; SMILES [H+]
Reaction SMILES (left to right): [H]C(CO)(CO)OC(=O)CCC/C=C\C/C=C\C/C=C\C/C=C\CCCCC.NC1=NC=NC2=C1N=CN2[C@@H]1O[C@H](COP(=O)([O-])OP(=O)([O-])OP(=O)([O-])[O-])[C@@H](O)[C@H]1O>>CCCCC/C=C\C/C=C\C/C=C\C/C=C\CCCC(=O)O[C@H](CO)COP(=O)([O-])[O-].NC1=NC=NC2=C1N=CN2[C@@H]1O[C@H](COP(=O)([O-])OP(=O)([O-])[O-])[C@@H](O)[C@H]1O.[H+]
Status: approved, chemically balanced.
Gene Ontology function: GO:0047620 acylglycerol kinase activity
Specific form of: a 2-acylglycerol + ATP = a 2-acyl-sn-glycerol 3-phosphate + ADP + H(+) (RHEA:39847)

Enzymes curated in Swiss-Prot (5 proteins, 5 organisms):
- Homo sapiens (Human): AGK, Acylglycerol kinase, mitochondrial (Q53H12; physiological direction left-to-right; experimental; PMID:15939762)
- Danio rerio (Zebrafish) (Brachydanio rerio): agk, Acylglycerol kinase, mitochondrial (Q7ZW00; physiological direction left-to-right; by similarity)
- Mus musculus (Mouse): Agk, Acylglycerol kinase, mitochondrial (Q9ESW4; physiological direction left-to-right; by similarity)
- Pongo abelii (Sumatran orangutan) (Pongo pygmaeus abelii): AGK, Acylglycerol kinase, mitochondrial (Q5RED7; physiological direction left-to-right; by similarity)
- Xenopus laevis (African clawed frog): agk, Acylglycerol kinase, mitochondrial (Q7ZYJ3; physiological direction left-to-right; by similarity)

Literature: PMID:15939762
